pyrimidine ribonucleosides salvage I

Organisms with evidence: Escherichia coli, Homo sapiens, Arabidopsis thaliana
Source: PlantCyc 17.0

Reactions in order:
1. H+ + H2O + cytidine => uridine + ammonium (EC 3.5.4.5; CYTIDEAM2-RXN)
   enzyme: cytidine deaminase [Arabidopsis thaliana], encoded by AT2G19570
   enzyme: cytidine deaminase [Arabidopsis thaliana], encoded by AT2G19570; evidence: PMID 10024464, 10469156. Note: The Arabidopsis cytidine deaminase (CDA) is a homodimer, containing one zinc atom per subunit. It is a typical cytidine deaminase. The heterologously expressed protein was shown to deaminate cytidine and deoxycytidine, and was competitively inhibited by cytosine-containing compounds. The Arabidopsis enzyme shows higher sequence similarity to the E. coli enzyme than to the other known CDAs of eukaryotes. Unlike the mammalian CDAs, the Arabidopsis enzyme was shown not capable of binding RNAs. It did not show any RNA editing activities (C to U editing) in vitro.
2. uridine + ATP => H+ + UMP + ADP (EC 2.7.1.48; URIDINEKIN-RXN)
   enzyme: uridine kinase [Arabidopsis thaliana], encoded by AT5G40870; located in cytoplasm; evidence: PMID 17143579. Note: The cDNA encoding a bifunctional enzyme expressing both uridine activity (UK) and uracil phosphoribosyltransferase activity (UPRT) has been identified in Arabidopsis thaliana. The uridine kinase activity was found in the N-terminal region whereas the uracil phosphoribosyltransferase activity was located in the C-terminal region. The molecular function of UK, i.e. catalyzing the formation of uridine 5'-monophosphate (UMP) from uridine and adenine 5'-triphosphate (ATP) and UPRT, i.e. catalyzing the formation of UMP from uracil and phosphoribosyl-alpha-1-pyrophosphate (PRPP), respectively was confirmed in mutants and double mutants of E. coli. These mutants were unable to express UK and/or UPRT activities and therefore unable to use either the uracil compound equivalent 5-fluorouracil (5-FU) or the uridine compound equivalent 5-fluorouridine (5-FD). Wildtype bacteria treated with this compounds show severely retarded growth and this phentotype could be rescued from the unimpaired mutants by transgenic expressing the corresponding AtUT/UPRT1 gene from Arabidopsis thalaiana. The same results were obtained by expression of the single UT or UPRT domains from AtUT/UPTR1 in those mutants. In addition, Arabidopsis wildtype plants also show a retardation growth phenotype and a severe loss of chlorophyll after treatment with 5-FU and 5-FD whereas an Arabidopsis T-DNA insertion mutant defective in the corresponding gene (At5g40870, AtUT/UPRT1) was not impaired at all.
3. cytidine + ATP => CMP + ADP + H+ (EC 2.7.1.48, 2.7.1.213; CYTIKIN-RXN)
   no enzyme is linked to this step in the database

Genes (2): AT2G19570, AT5G40870

Identifier: PWY-7193
Pathway class: Pyrimidine Nucleotide Salvage
Part of: superpathway of pyrimidine ribonucleosides salvage
Linked pathways: uridine -> transport; cytidine -> transport; UMP -> UTP and CTP de novo biosynthesis
Expected taxonomic range: Eukaryota; Bacteria; Archaea
References: PMID 16669783, 19563437, 21828290, 211379, 12244448

Summary:
General Background The essential ribonucleoside triphosphates (UTP and CTP) can be synthesized either de novo (see superpathway of pyrimidine ribonucleotides de novo biosynthesis) or by utilizing free pyrimidine bases (uracil and cytosine) or their nucleosides (uridine and cytidine) by importing them from the environment. Both free bases and nucleosides can be imported into the cell by specialized transporters [PMID 8982282, 22616996, 22857534]. On the other hand, nucleotides (which are phosphorylated) can not be imported due to their negative charge, and thus can not be salvaged from the environment. Salvage is very important for many types of organisms and cells. Studies with the plant Arabidopsis thaliana showed that uracil salvage is necessary for early development [PMID 19563437] and that uridine salvage plays a crucial role in photoassimilate allocation and partioning [PMID 21828290]. The inability to salvage uracil caused a light-dependent dramatic pale-green to albino phenotype, dwarfism and the inability to produce viable progeny in loss-of-function mutants [PMID 19563437]. In mammals it is generally accepted that only the liver and kidney maintain de novo pyrimidine and purine synthesis, and supply other tissues and organs, including the brain, with pyrimidine nucleosides (mainly uridine) and purine nucleosides and bases for nucleotide synthesis [PMID 11782482, 15772079, 16769123]. Any of the pyrimidine bases and pyrimidine nucleosides can in theory serve as a total source of pyrimidine for ribonucleoside triphosphates biosynthesis (and subsequently for deoxyribonucleoside triphosphates synthesis). It is well documented that yeast prefer to salvage nucleobases, while animals prefer the salvage of nucleosides. About This Pathway The key enzyme in this salvage pathway is uridine-cytidine kinase (also known as uridine kinase, EC 2.7.1.48). This enzyme catalyzes the phosphorylation of the nucleosides uridine and cytidine to their monophosphate forms. The enzyme is found in archaea, bacteria, fungi, plants and animals, although some differences exists among the enzymes. For example, the enzyme from Escherichia coli prefers GTP as the phosphate donor [PMID 211379], while the mammalian enzyme prefers ATP. The enzymes from Arabidopsis thaliana are dual-domain proteins, with the second domain resembling EC 2.4.2.9, uracil phosphoribosyltransferase, although they were shown to lack such activity [PMID 19563437]. Another enzyme that participates in the salvage of nucleosides is cytidine deaminase (EC 3.5.4.5). It has been shown in Escherichia coli that exogenously supplied cytidine is not directly converted to CMP. Instead, a very active cytidine deaminase converts it rapidly to uridine, which is phosphorylated to UMP, and eventually converted to UTP and CTP. However, exogenously supplied cytidine will be phosphorylated to CMP if cytidine deaminase is blocked by mutation. This pathway was shown to be the exclusive pyrimidine ribonucleoside salvage pathway operating in potato tubers [PMID 12244448].
